Pathway figure: Anesthetic affect pro- and anti-cancer miRNA expressions leading to cancer biology changes
Paper: Anesthetics may modulate cancer surgical outcome: a possible role of miRNAs regulation. Masashi Ishikawa, et al. BMC Anesthesiol. 2021;21:71. PMC7941705, F2
Possible Homo sapiens genes, matched automatically to the figure's text: HIF1A, MMP2, MMP9, MMP13, GC, NDUFA13

Caption: Anesthetic affect pro- and anti-cancer miRNA expressions leading to cancer biology changes. a. Inhalational anesthetic reagents modulate miRNA expressions. Isoflurane exposure to ovarian cancer cells increases glycolysis via PI3K/Akt pathway and HIF-1α by miR-21 upregulation, one of oncogenes. Sevoflurane inhibits cancer cell proliferation via PI3K/Akt pathway with miR-203 upregulation in breast cancer cells. In CRC, sevoflurane reduces cancer invasion and migration via the suppression of ERK pathway and MMP-9 by miR-203 upregulation. For glioma cells, sevoflurane increases miR-637 expressions resulting in the decrease of cancer migration and invasion via Akt pathway inhibition. b. Propofol exposure alters anti-cancer miRNAs. Propofol upregulates miR-143 in osteosarcoma cells, decreasing cancer cell proliferation by MMP-13 inhibition via PI3K/Akt pathway. In gastric cancer cells, propofol exposure induces apoptosis via PI3K/Akt pathway and MMP-2 by miR-218 upregulation whereas propofol causes apoptosis by miR-451 in glioblastoma cells. For hepatocellular carcinoma, propofol decreases MMP-9 expression by PI3K/Akt pathway suppression via miR-199a upregulation. Ov: ovarian cancer cell, BC: breast cancer cell, G: glioma, CRC: colorectal cancer, OS: osteosarcoma, GC: gastric cancer, GB: glioblastoma, HCC: hepatocellular carcinoma, PI3K/Akt: Phosphatidylinositol 3-kinase/protein kinase B, ERK1/2: extracellular signal-regulated kinases 1 and 2, HIF-1α: hypoxia-inducible factors 1α, NF-κB: nuclear factor-κB, VEGF: vascular endothelial growth factor, MMP: matrix metallopeptidases
